Caption: The Gut-Brain Axis. A – Neural Pathway: bacterial components activate the vagus nerve altering activity in the nucleus tractus solitarius (NTS), ventral tegmental area (VTA) and hippocampus (Hip). Lactobacillus and Bifidobacterium promote neuronal activation and hippocampal neurogenesis, as well as long-term potentiation (LTP) and increased dopamine (DA) release in the VTA in a vagus-dependent manner, modulating social behavior in rodents. Vagal activation can also modulate the immune pathway (C) through the suppression of the inflammatory response via acetylcholine (ACh) release and activation of nicotinic receptors on macrophages and other immune cells (H). B – Metabolic Pathway: Gut microbiota (Lactobacillus, Bifidobacterium) produces bioactive compounds, including short-chain fatty acids (SCFA), which act on metabolic pathways via interactions with different receptors, such as GPR41 (FFAR3), GPR43 (FFAR2), GPR109a (HCAR2), OR51E2 (human), and OLFR78 (mouse), expressed on enteroendocrine and immune cells, regulating gut motility and epithelial integrity.(G), and modulating endocrine and immune responses, promoting the production of anti-inflammatory cytokines. Additionally, SCFAs can regulate vagal activity through G protein-coupled receptors (GPCRs) (I) such as GPR41 and GPR43. Transported into systemic circulation by monocarboxylate transporters (MCT1 and MCT4), SCFAs can reach various organs, including the brain, crossing the blood-brain barrier (BBB) via MCTs (MCT1 and MCT2) to exert central effects (D, E, F). SCFAs can also exert central effects regulating synaptogenesis and myelination (D), reducing microglial activation (F), and regulating gene expression due to their ability to inhibit histone deacetylases. (E). C – Immune Pathway: In Peyer's patches, antigens presentation to immune cells induces both mucosal immune responses, including the production of IgA by B lymphocytes, and the differentiation of naive T lymphocytes into anti-inflammatory cytokines-producing regulatory T lymphocytes, which exert protective effects in the central nervous system. In these structures, Lactobacillus, Bifidobacterium, Faecalibacterium, and Christensenellaceae can generate systemic anti-inflammatory responses after the presentation of their components to lymphocytes, exerting various regulatory effects in the central nervous system (D, F). Collectively, these distinct mechanisms demonstrate the capacity for in vivo modulation of social behavior in rodents (J)
Paper: Should we consider microbiota-based interventions as a novel therapeutic strategy for schizophrenia? A systematic review and meta-analysis. Lucas Hassib, et al. Brain Behav Immun Health. 2025 Feb;43(NA). PMC11745983, F4
Pathway figure: Gut-Brain Axis
